Testosterone biosynthesis in Rattus norvegicus (Rat)

Class: Hormone biosynthesis

Member: 17-beta-hydroxysteroid dehydrogenase type 3, gene Hsd17b3, UniProt O54939, EC 1.1.1.62, 1.1.1.64
  a 17-oxo steroid + NADPH + H(+) => a 17beta-hydroxy steroid + NADP(+) [RHEA:69284]
  androst-4-ene-3,17-dione + NADPH + H(+) => testosterone + NADP(+) [RHEA:14981]
  estrone + NADPH + H(+) => 17beta-estradiol + NADP(+) [RHEA:24616]
  3beta-hydroxyandrost-5-en-17-one + NADPH + H(+) => androst-5-en-3beta,17beta-diol + NADP(+) [RHEA:46628]
  5alpha-androstan-3,17-dione + NADPH + H(+) => 17beta-hydroxy-5alpha-androstan-3-one + NADP(+) [RHEA:42120]
  androsterone + NADPH + H(+) => 5alpha-androstane-3alpha,17beta-diol + NADP(+) [RHEA:42156]
  3beta-hydroxy-5alpha-androstan-17-one + NADPH + H(+) => 5alpha-androstane-3beta,17beta-diol + NADP(+) [RHEA:53480]
  androst-4-ene-3,11,17-trione + NADPH + H(+) => 17beta-hydroxyandrost-4-ene-3,11-dione + NADP(+) [RHEA:53484]
  11beta-hydroxyandrost-4-ene-3,17-dione + NADPH + H(+) => 11beta,17beta-dihydroxyandrost-4-ene-3-one + NADP(+) [RHEA:53488]
  Location: Endoplasmic reticulum
  Function: Catalyzes the conversion of 17-oxosteroids to 17beta-hydroxysteroids. Favors the reduction of androstenedione to testosterone. Testosterone is the key androgen driving male development and function (By similarity). Uses NADPH while the two other EDH17B enzymes use NADH. Androgens such as epiandrosterone, dehydroepiandrosterone, androsterone and androstanedione are accepted as substrates and reduced at C-17. Can reduce 11-ketoandrostenedione as well as 11beta-hydroxyandrostenedione at C-17 to the respective testosterone forms (By similarity). Plays a role in the rate-limiting-step for the maximum level of testosterone production by the testis but does not affect basal testosterone production (By similarity).
  Evidence for the pathway: by similarity
